Organism: Homo sapiens

Causal relations, from stimulus to outcome:
Host translation inhibitor nsp1 (Replicase polyprotein 1ab, Severe acute respiratory syndrome coronavirus 2) up-regulates Apoptosis (phenotype) (indirect).
  Evidence (PMID 33188728; Homo sapiens, NCI-H1299 cell): We present here data demonstrating that among all viral proteins, Nsp1 causes the most severe viability reduction in the cells of human lung origin. We found that introduction of Nsp1, but not other viral proteins, induced apoptosis in H1299 cells

FASLG (Tumor necrosis factor ligand superfamily member 6) up-regulates the activity of FAS by binding.
  Evidence (PMID 14965271; Homo sapiens): Fas (CD95) is activated by its natural ligand FasL
  Evidence (PMID 9228058; Homo sapiens, HEK-293 cell, kidney): The death-inducing receptor fas is activated when cross-linked by the type ii membrane protein faslg (fasl)

S (Spike glycoprotein, Severe acute respiratory syndrome-related coronavirus) up-regulates Apoptosis (phenotype) (indirect).
  Evidence (PMID 16310778; Chlorocebus aethiops, Vero cell): We demonstrated that the adenovirus-mediated over-expression of SARS-CoV spike (S) protein and its C-terminal domain (S2) induce apoptosis in Vero E6 cells in a time- and dosage-dependent manner

S (Spike glycoprotein, Severe acute respiratory syndrome-related coronavirus) up-regulates the quantity of TNF (indirect).
  Evidence (PMID 17412287; Homo sapiens, macrophage): The ability of S-protein to induce TNF-a

M (Membrane protein, Severe acute respiratory syndrome-related coronavirus) up-regulates Apoptosis (phenotype) (indirect).
  Evidence (PMID 16845612; Homo sapiens, lung fibroblast cell line): Co-transfection of M and N enhances the induction of apoptosis by M or N alone, which also suggests that the structural proteins of SARS-CoV may play an important role not only in the process of invasion but also in the pathogenetic process in cells.

M (Membrane protein, Severe acute respiratory syndrome-related coronavirus) up-regulates the activity of CASP9 (indirect).
  Evidence (PMID 25271362; Homo sapiens): Taken together, our results demonstrated that expression of M-protein causes activation of both caspases 8 and 9 via the PKB/Akt signalling cascades.

M (Membrane protein, Severe acute respiratory syndrome-related coronavirus) up-regulates the activity of CASP8 (indirect).
  Evidence (PMID 25271362; Homo sapiens): Taken together, our results demonstrated that expression of M-protein causes activation of both caspases 8 and 9 via the PKB/Akt signalling cascades.

M (Membrane protein, Severe acute respiratory syndrome-related coronavirus) down-regulates the activity of AKT (protein family) (indirect).
  Evidence (PMID 25271362; Homo sapiens, HEK-293FT cell): Consistent with our previous result, we detected a reduced phosphorylated PKB/Akt level and diminished PKB/Akt activity in mammalian cells expressing M-protein.

3a (ORF3a protein, Severe acute respiratory syndrome-related coronavirus) up-regulates the activity of Apoptosis (phenotype) (indirect).
  Evidence (PMID 15958670; Chlorocebus aethiops): These results indicated that the 3a protein induced apoptosis in Vero E6 cells.

3a (ORF3a protein, Severe acute respiratory syndrome-related coronavirus) up-regulates the activity of CASP9 (indirect).
  Evidence (PMID 18632968; Homo sapiens): Thus, caspase-9 activation and cytochrome c release in cells expressing the 3a protein indicated that this viral protein also activates the intrinsic pathway of apoptosis.

3a (ORF3a protein, Severe acute respiratory syndrome-related coronavirus) up-regulates the activity of CYCS (indirect).
  Evidence (PMID 18632968; Homo sapiens): Thus, caspase-9 activation and cytochrome c release in cells expressing the 3a protein indicated that this viral protein also activates the intrinsic pathway of apoptosis.

3a (ORF3a protein, Severe acute respiratory syndrome-related coronavirus) up-regulates the activity of p38 (protein family) (indirect).
  Evidence (PMID 18632968; Homo sapiens, HuH-7 cell): Severe Acute Respiratory Syndrome Coronavirus 3a Protein Activates the Mitochondrial Death Pathway Through p38 MAP Kinase Activation

3b (ORF3b protein, Severe acute respiratory syndrome-related coronavirus) up-regulates the activity of Apoptosis (phenotype) (indirect).
  Evidence (PMID 16965829; Chlorocebus aethiops): Over-expression of severe acute respiratory syndrome coronavirus 3b protein induces both apoptosis and necrosis in Vero E6 cells

6 (ORF6 protein, Severe acute respiratory syndrome-related coronavirus) up-regulates Apoptosis (phenotype) (indirect).
  Evidence (PMID 18708124; Chlorocebus aethiops): A SARS-CoV protein, ORF-6, induces caspase-3 mediated, ER stress and JNK-dependent apoptosis

7a (ORF7a protein, Severe acute respiratory syndrome-related coronavirus) up-regulates Apoptosis (phenotype) (indirect).
  Evidence (PMID 15564512; Homo sapiens, A-549 cell): 7a induces apoptosis via a caspase-dependent pathway and in cell lines derived from different organs, including lung, kidney, and liver.   The overexpression of HA-tagged 7a (7a-HA) induces apoptosis in 293T (human kidney epithelial) cells, as evidenced by an increase in caspase-3 protease activity, a hallmark of apoptosis, which is comparable to that caused by the overexpression of BAX, a proapoptotic member of the Bcl-2 family
  Evidence (PMID 17686858; Chlorocebus aethiops, Vero cell): Cells expressing the ORF7a or ORF7b protein undergo apoptosis.

7a (ORF7a protein, Severe acute respiratory syndrome-related coronavirus) down-regulates the activity of BCL2L1 by binding.
  Evidence (PMID 17428862; Homo sapiens): In this study, we show that the overexpression of Bcl-XL, a prosurvival member of the Bcl-2 family, blocks 7a-induced apoptosis, suggesting that the mechanism for apoptosis induction by 7a is at the level of or upstream from the Bcl-2 family.

7a (ORF7a protein, Severe acute respiratory syndrome-related coronavirus) up-regulates the activity of p38 (protein family) (indirect).
  Evidence (PMID 16378980; Homo sapiens, HEK-293 cell): While there is a low level of activated p38 normally found in 293T cells, expression of 7a-protein stimulated larger amounts of activated p38 during the 24-h time course.

E (Envelope small membrane protein, Severe acute respiratory syndrome-related coronavirus) down-regulates the activity of BCL2L1 (indirect).
  Evidence (PMID 16048439; Homo sapiens, JURKAT cell): SARS-CoV E protein induces apoptosis by 'sequestering' Bcl-xL to the membranes of ER and Golgi, where the SARS-CoV E protein is located. As a consequence, the existing balance between pro-survival protein Bcl-xL and pro-apoptotic proteins, including Bax and BH3-domain-only proteins, is tipped by SARS CoV E protein, so that sequestered Bcl-xL could not fulfil its normal function in inhibition of apoptosis.   This result implied that SARS-CoV E protein might induce T-cell apoptosis via a pathway antagonistic to the mitochondrion-dependent mechanism of Bcl-xL.

E (Envelope small membrane protein, Severe acute respiratory syndrome-related coronavirus) up-regulates Apoptosis (phenotype) (indirect).
  Evidence (PMID 16048439; Homo sapiens, JURKAT cell): Overexpression of SARS-CoV E protein in T-cells promoted apoptosis

E (Envelope small membrane protein, Severe acute respiratory syndrome-related coronavirus) up-regulates the activity of p38 (protein family) (indirect).
  Evidence (PMID 25122212; Mus musculus, lung): Interestingly, an increase in p38 MAPK activation was observed during infection with viruses containing E protein PBM, similarly to what was observed in the lungs of SARS-CoV-infected mice. These results indicated that the E protein PBM is involved in p38 MAPK activation in response to SARS-CoV infection.

MCL1 (Induced myeloid leukemia cell differentiation protein Mcl-1) down-regulates BAX by binding.
  Evidence (PMID 17289999; Homo sapiens): Which of the multiple pro-survival proteins that can bind Bax (fig. S15A) can functionally restrain it? Mcl-1 must, because neutralizing Mcl-1 by enforced Noxa expression rendered MEFs containing only Bax (Bak KO cells) sensitive to the Bad BH3 mimetic ABT-737 (Fig. 4A), which inactivates Bcl-2, Bcl-xL, and Bcl-w

8a (ORF8a protein, Severe acute respiratory syndrome-related coronavirus) up-regulates Apoptosis (phenotype) (indirect).
  Evidence (PMID 17597455; Homo sapiens, HuH-7 cell): Open Reading Frame 8a of the Human Severe Acute Respiratory Syndrome Coronavirus Not Only Promotes Viral Replication but Also Induces Apoptosis

7b (Protein non-structural 7b, Severe acute respiratory syndrome-related coronavirus) up-regulates Apoptosis (phenotype) (indirect).
  Evidence (PMID 17686858; Chlorocebus aethiops, Vero cell): Cells expressing the ORF7a or ORF7b protein undergo apoptosis.

ER stress (stimulus) up-regulates BCL2L11 (indirect).
  Evidence (PMID 22492984; Homo sapiens): Exposure to stress results in the induction of bh3-only proteins, which neutralise the pro-survival proteins

ER stress (stimulus) up-regulates BID (indirect).
  Evidence (PMID 22492984; Homo sapiens): Exposure to stress results in the induction of bh3-only proteins, which neutralise the pro-survival proteins

BCL2L11 (Bcl-2-like protein 11) down-regulates the activity of BCL2L1 by binding.
  Evidence (PMID 18498746; Homo sapiens, HEK-293 cell): Bim can induce apoptosis by interacting with anti-apoptotic members of the bcl2 family, including bcl2, bcl-xl and mcl-1.Bim binds bcl-2, bcl2l1, bcl2l2, mcl1 and a1 tightly.

BCL2L11 up-regulates Apoptosis (phenotype) (indirect).
  Evidence (PMID 17960585; Homo sapiens, HEP-3B cell): Transforming growth factor-beta (TGF-beta) signaling is known to depend on the formation of Smad2/3-Smad4 transcription regulatory complexes. Functional analysis revealed that Smad3 and Smad4 were the predominant mediators of TGF-beta-induced apoptosis in Hep3B cells. We provide evidence that up-regulation of Bcl-2-interacting mediator of cell death (Bim), under the transcriptional control of Smad3-Smad4 signaling, is crucial to TGF-beta-induced apoptosis in Hep3B cells.

BCL2L11 up-regulates the activity of BAX by binding.
  Evidence (PMID 22492984; Homo sapiens): Bim, and puma bind with high affinity to all pro-survival proteins
  Evidence (PMID 11997495; Homo sapiens, HEK-293 cell): We have shown that the interaction of the bims and bimad isoforms with bax leads to a conformational change in this protein analogous to that triggered by the bh3-only protein bid.We find short peptides representing the alpha-helical bh3 domains of bid or bim are capable of inducing oligomerization of bak and bax to release cytochrome.
  Evidence (PMID 17289999; Homo sapiens): Contrary to the direct-activation model, we show that Bax and Bak can mediate apoptosis without discernable association with the putative BH3-only activators (Bim, Bid, and Puma), even in cells with no Bim or Bid and reduced Puma. Our results indicate that BH3-only proteins induce apoptosis at least primarily by engaging the multiple pro-survival relatives guarding Bax and Bak
  Evidence (PMID 12242151; Mus musculus): We find short peptides representing the alpha-helical BH3 domains of BID or BIM are capable of inducing oligomerization of BAK and BAX to release cytochrome c.

BCL2L11 down-regulates BCL2L1 by binding.
  Evidence (PMID 15694340; Homo sapiens): Bim can induce apoptosis by interacting with anti-apoptotic members of the bcl2 family, including bcl2, bcl-xl and mcl-1.Bim binds bcl-2, bcl2l1, bcl2l2, mcl1 and a1 tightly.

BCL2L11 down-regulates the activity of BCL2 by binding.
  Evidence (PMID 15694340; Homo sapiens, HEK-293 cell): Apoptosis is initiated when Bcl-2 and its prosurvival relatives are engaged by proapoptotic BH3-only proteins via interaction of its BH3 domain with a groove on the Bcl-2-like proteins. These interactions have been considered promiscuous, but our analysis of the affinity of eight BH3 peptides for five Bcl-2-like proteins has revealed that the interactions vary over 10,000-fold in affinity, and accordingly, only certain protein pairs associate inside cells. Bim and Puma potently engaged all the prosurvival proteins comparably. Bad, however, bound tightly to Bcl-2, Bcl-xL, and Bcl-w but only weakly to A1 and not to Mcl-1.
  Evidence (PMID 18498746; Homo sapiens, HEK-293 cell): We show that mutation of the phosphorylation site Thr-112 causes decreased binding of Bim to the antiapoptotic protein Bcl2 and can increase cell survival.

BCL2L11 down-regulates BCL2 by binding.
  Evidence (PMID 15694340; Homo sapiens): Bim can induce apoptosis by interacting with anti-apoptotic members of the bcl2 family, including bcl2, bcl-xl and mcl-1.. Bim binds prosurvival proteins comparably. The members that promote cell survival, including mammalian bcl-2, bcl-xl,bcl-w, mcl-1, and a1

TNF (Tumor necrosis factor) up-regulates AKT (protein family) (indirect).
  Evidence (PMID 11287630; Homo sapiens): Tumor necrosis factor (tnf) inhibited insulin-promoted tyrosine phosphorylation of irs-1 and activated the akt/protein kinase b serine-threonine kinase, a downstream target for phosphatidylinositol 3-kinase

TNF up-regulates the activity of TNFRSF1A by binding.
  Evidence (PMID 17151142; Homo sapiens): TNF-α has two distinct plasma membrane receptors known as p55 and p75. These data indicate that myogenic activation of p38 requires TNF-alpha receptor-mediated signaling
  Evidence (PMID 14732063; Homo sapiens): Tumour necrosis factor (TNF) exerts two main effects: a beneficial one as an anti-infection, anti-tumour cytokine, and a detrimental one in the systemic inflammatory response syndrome (SIRS). Two receptors (TNF-R) mediate these effects. two distinct types of TNF-Rs have been identified and molecularly cloned: TNF-R55 (also referred to as TNFR1, p55 or CD120a) and TNF-R75 (also called TNFR2, p75 or CD120b)
  Evidence (PMID 21133840; Homo sapiens): TNF alpha and IFN gamma exhibit a cross-talk at the level of TNFR1 to induce activation of macrophages
  Evidence (PMID 23070005; Homo sapiens): For TNFR1, the cytokine TNFα binds to the receptor and triggers its trimerization, which leads to the assembly of the receptor complex and initiation of signaling.
  Evidence (PMID 10634209; Homo sapiens): TNF-induced apoptosis is mediated primarily through the activation of type I receptors
  Evidence (PMID 11502070; Homo sapiens): Binding of tnf to the extracellular domain of tnfrsf1a leads to homotrimerization.

FAS (Tumor necrosis factor receptor superfamily member 6) up-regulates the activity of FAS by binding.
  Evidence (PMID 14585074; Homo sapiens): The fas receptor, upon binding to the fasl, trimerizes
  Evidence (PMID 19305384; Homo sapiens, B-lymphocyte): Fas/FasL, TRAIL/DR4, TRAIL/DR5 and TNF-alpha/TNFR1 are ligand/receptor pairs of the tumor necrosis factor/nerve growth factor family, which are able to induce apoptosis by trimerization of the receptor by its corresponding ligand.

FAS up-regulates the activity of FADD by binding.
  Evidence (PMID 21959933; Homo sapiens): Aggregation-induced conformational changes in fas lead to the formation of the death-inducing signalling complex (disc) which involves recruitment of the adaptor protein fadd/mort1 through a homotypic interaction of death domains, present in both the intracellular region of fas and the c-terminus of fadd.

CASP9 (Caspase-9) up-regulates the activity of CASP3 by cleavage.
  Evidence (PMID 9390557; Homo sapiens, HeLa cell): Activated caspase-9 in turn cleaves and activates caspase-3. Mutation of the active site of caspase-9 attenuated the activation of caspase-3 and cellular apoptotic response in vivo, indicating that caspase-9 is the most upstream member of the apoptotic protease cascade.
  Evidence (PMID 15657060; Homo sapiens): Following autoprocessing in the apoptosome, caspase-9 cleaves and activates caspase-3.

BID (BH3-interacting domain death agonist) up-regulates BAX by binding.
  Evidence (PMID 10629050; Homo sapiens): Bid, a bh3-domain-only protein which interacts with bax, was able to trigger a conformational change in bax.
  Evidence (PMID 12242151; Homo sapiens): We find short peptides representing the alpha-helical bh3 domains of bid or bim are capable of inducing oligomerization of bak and bax to release cytochrome cthe first alfa helix of bax plays a necessary role in its ligand-induced activation by the bh3-only proteins bid and puma
  Evidence (PMID 17289999; Homo sapiens): We find short peptides representing the alpha-helical bh3 domains of bid or bim are capable of inducing oligomerization of bak and bax to release cytochrome cthe first alfa helix of bax plays a necessary role in its ligand-induced activation by the bh3-only proteins bid and puma
  Evidence (PMID 15574335; Homo sapiens): We find short peptides representing the alpha-helical bh3 domains of bid or bim are capable of inducing oligomerization of bak and bax to release cytochrome cthe first alfa helix of bax plays a necessary role in its ligand-induced activation by the bh3-only proteins bid and puma

BID down-regulates the activity of BCL2L1 by binding.
  Evidence (PMID 22464442; Homo sapiens, MCF-7 cell): Overexpression of antiapoptotic proteins including Bcl-XL and/or Bcl-2 contributes to tumor initiation, progression, and resistance to therapy by direct interactions with proapoptotic BH3 proteins. Release of BH3 proteins from antiapoptotic proteins kills some cancer cells and sensitizes others to chemotherapy. Binding of Bcl-XL and Bcl-2 to the BH3 proteins Bad, Bid, and the three major isoforms of Bim was measured for fluorescent protein fusions in live cells using fluorescence lifetime imaging microscopy and fluorescence resonance energy transfer.

BID up-regulates the activity of CYCS (indirect).
  Evidence (PMID 9727492; Homo sapiens; Translocation from Mitochondria to Cytosol): TBID induces first the clustering of mitochondria around the nuclei and release of cytochrome c.

CYCS (Cytochrome c) up-regulates the activity of CASP9 by binding.
  Evidence (PMID 9390557; Homo sapiens, HeLa cell): Caspase-9 and apaf-1 bind to each other via their respective nh2-terminal ced-3 homologous domains in the presence of cytochrome c and datp, an event that leads to caspase-9 activation.

CYCS up-regulates the activity of APAF1 by binding.
  Evidence (PMID 15907471; Homo sapiens): Cytochrome c (Cyt c) is then released from the intermembrane space of the mitochondrion into the cytosol, where it binds to apoptotic protease-activating factor 1 (Apaf-1) in the presence of ATP/dATP to form the apoptosome.
  Evidence (PMID 9267021; Homo sapiens; Cytochrome C released from mitochondria): Once released from mitochondria, cytochrome c binds to Apaf-1, which may trigger the activation of caspase-3 in the presence of dATP.
  Evidence (PMID 15829969; Homo sapiens): During apoptosis, Apaf-1 binds to cytochrome c and in the presence of ATP/dATP forms an apoptosome, leading to the recruitment and activation of the initiator caspase, caspase-9.
  Evidence (PMID 16977332; Homo sapiens): Apaf-1 exists in an inactive conformation in cells and is activated through binding to cytochrome c and dATP.

BAX (Apoptosis regulator BAX) up-regulates the activity of BAX by binding.
  Evidence (PMID 10629050; Homo sapiens; Following Bid-induced conformational change): Following bid-induced conformational change, bax oligomerizes and inserts tightly within the outer mitochondrial membrane. The integration of bax in the outer mitochondrial membrane is followed by cytochrome crelease

BAX up-regulates Apoptosis (phenotype) (indirect).
  Evidence (PMID 23567751; Homo sapiens): The mitochondrial pathway of apoptosis proceeds when the outer mitochondrial membrane (OMM) is compromised by the pro-apoptotic BCL-2 family members, BAK and BAX. Once activated, BAK and BAX form proteolipid pores in the OMM leading to mitochondrial outer membrane permeabilization (MOMP), and the release of inner membrane space proteins, such as cytochrome c, which promotes caspase activation.

BAX up-regulates CYCS (indirect).
  Evidence (PMID 18097445; Homo sapiens): This process of mitochondrial outer membrane permeabilization (momp) results in the release of cycs.it is commonly thought that bax and bak form pores in membranes

BAX up-regulates CYCS by relocalization.
  Evidence (PMID 10629050; Homo sapiens; Translocation from Mitochondria to Cytosol): The integration of bax oligomers in the outer mitochondrial membrane is followed by cytochrome crelease

BAX down-regulates the activity of BCL2 by binding.
  Evidence (PMID 8358790): Bax shows extensive amino acid homology with Bcl-2 and forms homodimers and heterodimers with Bcl-2 in vivo. When Bax predominates, programed cell death is accelerated, and the death repressor activity of Bcl-2 is countered.

BCL2L1 (Bcl-2-like protein 1) down-regulates BAX by binding.
  Evidence (PMID 9670005; Homo sapiens): The presence of an anti-apoptotic molecule such as bcl-2 or bcl-xl can inhibit the activation of bax following a death signal.

BCL2L1 down-regulates Apoptosis (phenotype) (indirect).
  Evidence (PMID 9393856; Mus musculus, FL5.12 cell): Bcl-xL Expression Prevents Cytochrome c Redistribution and Subsequent Mitochondrial Depolarization during Apoptosis. Bcl-xL expression prevented both cytochrome c redistribution and mitochondrial membrane depolarization. In contrast, zVAD treatment could not prevent either cytochrome c redistribution or mitochondrial membrane depolarization in control transfectants withdrawn from IL-3. Thus, cytochrome c redistribution from mitochondria is an early apoptotic event that precedes mitochondrial membrane depolarization. Bcl-xL expression functions to inhibit both of these events. In at least some forms of cell death, the ability of Bcl-xL to regulate these mitochondrial events cannot be mimicked by caspase inhibition

BCL2L1 down-regulates the activity of CASP9 by binding.
  Evidence (PMID 9539746; Homo sapiens): Bcl2l1 associates with casp9 and apaf-1 in mammalian cells.Bcl-XL interacts with Apaf-1 and inhibits Apaf-1-dependent caspase-9 activation

BCL2L1 up-regulates the activity of BAD by binding.
  Evidence (PMID 10949026; in vitro): Bad dimerizes with bcl-xl at the mitochondrial membrane where it exert its killing effects. Phosphorylation of bad promotes its binding to 14-3-3 protein, which may sequester bad from bcl-xl, thus promoting cell cells survival.

BCL2L1 down-regulates the activity of APAF1 by binding.
  Evidence (PMID 9539746; Homo sapiens): These experiments demonstrate that bcl-xl associates with caspase-9 and apaf-1, and show that bcl-xl inhibits the maturation of caspase-9 mediated by apaf-1.

CASP8 (Caspase-8) up-regulates the activity of CYCS (indirect).
  Evidence (PMID 10364179; Homo sapiens, JURKAT cell; Translocation from Mitochondria to Cytosol): Caspase-8 triggered rapid cytochrome c release from mitochondria. The effect was indirect.

CASP8 up-regulates the activity of BID by cleavage at Asp60 (GYDELQTdGNRSSHS).
  Evidence (PMID 9727492; Homo sapiens, MCF-7 cell): Caspase-8 cleaves bid at aspartic acid residue 60 (asp60) cleavage of bid by casp8 releases its potent proapoptotic activity

CASP8 up-regulates Apoptosis (phenotype) (indirect).
  Evidence (PMID 14585074; Homo sapiens): Downstream of caspase-8 activation, apoptosis induction takes place

CASP8 up-regulates the activity of CASP9 (indirect).
  Evidence (PMID 10988287; in vitro): One indirect means through which caspase-8 might regulate caspase-9 activation is through a bcl-2-regulated pathway.

CASP8 up-regulates the activity of CASP3 by cleavage.
  Evidence (PMID 21295084; Homo sapiens): Triggering of the DISC leads to caspase-8 activation. Active caspase-8 cleaves caspase-3 which, in type I cells, leads to cell death induction.
  Evidence (PMID 16964285; Homo sapiens, HEK-293 cell): Casp8 induces apoptosis by directly activating casp3.
  Evidence (PMID 10988287; Mus musculus, MEF cell): The temporal pattern of caspase-8 cleavage is consistent with the possibility that it may function upstream of caspase-3 during p53-dependent apoptosis.

CASP8 up-regulates CASP6 by cleavage.
  Evidence (PMID 9727491; Homo sapiens): Casp8 can activate downstream caspases like caspase-6, and caspase-7 by directly cleaving them.

p38 (protein family: MAPK13, MAPK12, MAPK11, MAPK14) destabilizes BCL2L11 by phosphorylation at Ser69 (GPLAPPAsPGPFATR).
  Evidence (PMID 15486195; Rattus norvegicus): Ser69 can also be phosphorylated by JNK and p38MAPK at least in vitro. Phosphorylation of BimEL on Ser69 promotes its ubiquitination.

p38 (protein family) down-regulates the activity of BCL2 by phosphorylation at Ser87 (AAAGPALsPVPPVVH).
  Evidence (PMID 19336399; Homo sapiens): The protein's reduced antiapoptotic capacity was related to phosphorylation of its threonine 56 and serine 87 residues by virally activated p38mapk

AKT (protein family: AKT1, AKT2, AKT3) down-regulates Apoptosis (phenotype) (indirect).
  Evidence (PMID 14663477; in vitro): Multiple studies supporting the role of Akt in apoptosis suppression have connected Akt to cell death regulation either by demonstrating its downregulation following pro-apoptotic insults, or by using gene-transfer experiments that transduce both activated, anti-apoptotic and inactive, pro-apoptotic mutants of Akt.

AKT (protein family) down-regulates the activity of BCL2L11 by phosphorylation at Ser87 (FIFMRRSsLLSRSSS).
  Evidence (PMID 16282323; Homo sapiens): Recombinant Akt could directly phosphorylate a GST-Bim(EL) fusion protein and identified the Akt phosphorylation site in the Bim(EL) domain as Ser(87). Further, we demonstrated that cytokine stimulation promotes Bim(EL) binding to 14-3-3 proteins. Finally, we show that mutation of Ser(87) dramatically increases the apoptotic potency of Bim(EL).

AKT (protein family) down-regulates FAS (indirect).
  Evidence (PMID 15004527; Homo sapiens): Akt may serve to stimulate certain proteins (e.g., Ikk) involved in the prevention of apoptosis such as nf-kb as well as repress other proteins normally involved in the induction of apoptosis such as the forkhead transcription factors (fkhr, now know as foxo3), creb, glycogen synthetase-3 kinase-beta (gsk-3beta), fas, caspase-9 and cell cycle inhibitors such as p27

AKT (protein family) down-regulates the activity of BAX by phosphorylation at Ser184 (VAGVLTAsLTIWKKM).
  Evidence (PMID 14766748; Homo sapiens, polymorphonuclear neutrophil): Phosphorylation of Bax Ser184 by Akt regulates its activity and apoptosis in neutrophilsWe suggest that Bax is regulated by phosphorylation of Ser(184) in an Akt-dependent manner and that phosphorylation inhibits Bax effects on the mitochondria by maintaining the protein in the cytoplasm, heterodimerized with antiapoptotic Bcl-2 family members

AKT (protein family) down-regulates the activity of CASP9 by phosphorylation at Ser196 (KLRRRFSsLHFMVEV).
  Evidence (PMID 10529400; Homo sapiens, neuron): Akt phosphorylation site found in human caspase-9 is absent in mouse caspase-9BAD phosphorylation by Akt is an essential step for growth factor-mediated inhibition of caspase activation
  Evidence (PMID 9812896; in vitro): Akt phosphorylated recombinant Casp9 in vitro on serine-196 and inhibited its protease activity.

AKT (protein family) down-regulates the activity of BAD by phosphorylation at Ser99 (PFRGRSRsAPPNLWA), Ser75 (EIRSRHSsYPAGTED), Ser118 (GRELRRMsDEFVDSF).
  Evidence (PMID 9346240; Homo sapiens, neuron): Experiments in this study reveal that akt phosphorylates bad both in vitro and in vivo and that akt-mediated phosphorylation of bad effectively blocks bad induced cell death.[...] In addition, these findings implicate a particular phosphorylation site on bad, serine 136, in the suppression of bad-mediated death by akt.[...]The Phosphorylation of bad may lead to the prevention of cell death via a mechanism that involves the selective association of the phosphorylated forms of bad with 14-3-3 protein isoforms. Akt phosphorylates bad in vitro and in vivo we show that growth factor activation of the pi3'k/akt signaling pathway culminates in the phosphorylation of the bcl-2 family member bad, thereby suppressing apoptosis and promoting cell survival. Akt phosphorylates bad in vitro and in vivo erbb-mediated phosphorylation of bad by akt promotes survival by blocking the interaction of this pro-apoptotic molecule with bcl-2 and bcl-x proteins
  Evidence (PMID 9381178; Homo sapiens, HEK-293 cell): Active Akt induced a significant increase in BAD phosphorylation. mutant BAD with alanine substitutions at Ser112 and Ser136 was not phosphorylated by active Akt . phosphorylation of BAD by Akt will preclude its binding to membrane-anchored Bcl-xL, leading to increased cell survival.

APAF1 (Apoptotic protease-activating factor 1) up-regulates the activity of CASP9 by binding.
  Evidence (PMID 15829969; Homo sapiens): During apoptosis, Apaf-1 binds to cytochrome c and in the presence of ATP/dATP forms an apoptosome, leading to the recruitment and activation of the initiator caspase, caspase-9 .
  Evidence (PMID 9390557; Homo sapiens, HeLa cell): Caspase-9 and Apaf-1 bind to each other via their respective NH2-terminal CED-3 homologous domains in the presence of cytochrome c and dATP, an event that leads to caspase-9 activation.

APAF1 up-regulates CASP9 by binding.
  Evidence (PMID 9390557; Homo sapiens): During apoptosis, apaf-1 binds to cytochrome c and in the presence of atp/datp forms an apoptosome, leading to the recruitment and activation of the initiator caspase, caspase-9 .in particular, caspase-9 is recruited and activated by apaf-1 .casp9 and apaf-1 bind to each other via their respective nh2-terminal ced-3 homologous domains in the presence of cycs and datp, an event that leads to casp9 activation.

BCL2 (Apoptosis regulator Bcl-2) down-regulates Apoptosis (phenotype) (indirect).
  Evidence (PMID 1286168; Homo sapiens): Bcl-2 functions to inhibit apoptosis in a variety of in vitro and in vivo experiments, suggesting interference with a central mechanism of apoptosis

BCL2 down-regulates the activity of BAX by binding.
  Evidence (PMID 8183370; Homo sapiens, B-lymphocyte, lymphoma cell): Bcl-2 has the unique oncogenic role of extending cell survival by inhibiting a variety of apoptotic deaths. Bcl-2 exerts its action through heterodimerization with bax.

BCL2 down-regulates the activity of CYCS (indirect).
  Evidence (PMID 12624108; Homo sapiens, HeLa cell): Bcl-2 blocked the release of mitochondrial cytochrome c

TNFRSF1A (Tumor necrosis factor receptor superfamily member 1A) up-regulates the activity of TRADD by binding.
  Evidence (PMID 11502070; Homo sapiens): The death domain of tnfrsf1a provides a novel molecular interface that interacts specifically with the death domain of tradd.
  Evidence (PMID 7758105; Homo sapiens, HEK-293 cell): We have identified a novel 34 kda protein, designated tradd, that specifically interacts with an intracellular domain of tnfr1 tradd interacts with the death domain of tnfrsf1a to initiate distinct signaling cascades for two of the most important biological activities of tnf, nf-kb activation and programmed cell death tradd, a novel protein that specifically interacts with the death domain of tnfr1 and activates signaling pathways for both of these activities when overexpressed.
  Evidence (PMID 21232017; Mus musculus, MEF cell, macrophage): TRADD and RIP1 contain a C‐terminal death domain which mediates binding to the death domain of TNFR1. Upon association with ligated TNFR1, TRADD further recruits the adapter protein TRAF2 via its N‐terminal TRAF‐binding domain

CASP3 (Caspase-3) up-regulates Apoptosis (phenotype) (indirect).
  Evidence (PMID 14585074; Homo sapiens): Caspase-3 is responsible for apoptosis execution

CASP3 up-regulates the activity of CASP9 by cleavage at Asp330 (LRTFDQLdAISSLPT).
  Evidence (PMID 15657060; Homo sapiens, U-937 cell): In turn, casp3 directs feedback cleavage of casp9 at asp-330 to generate p37 and p10 subunits.
  Evidence (PMID 14585074; Homo sapiens): Active caspase-3 itself is able to process its upstream , caspase-8 and caspase-9, establishing a self-amplifying loop of caspase activation

CASP3 down-regulates the activity of AKT (protein family) by cleavage.
  Evidence (PMID 10579725; in vitro): P53 can inhibit the survival function of integrins by inducing the caspase-dependent cleavage and inactivation of the serine/threonine kinase akt/pkb;the involvement of caspase 3 in akt/pkb regulation was indicated by the ability of z-devd-fmk, a caspase 3 inhibitor, to block the alpha6beta4-associated reduction in akt/pkb levels in vivo, and by the ability of recombinant caspase 3 to promote the cleavage of akt/pkb in vitro

CASP3 up-regulates CASP6 by cleavage.
  Evidence (PMID 9922454; Homo sapiens): Caspase-3 is required for the activation of caspases 6

CASP3 up-regulates the activity of BAD by cleavage.
  Evidence (PMID 15231831; Homo sapiens, neuron): Casp3 cleaves bad at asp-61. In addition, caspases convert bad(l) into a pro-death fragment that resembles the short splice variant.

CASP3 down-regulates the activity of PARP1 by cleavage.
  Evidence (PMID 11907276; Mus musculus, L-929 cell): Caspase-3 cleaves parp-1. During cd95-mediated apoptosis proteolytic inactivation of parp-1 by caspases prevents atp depletion and thereby ensures the execution of the apoptotic process

CASP6 (Caspase-6) up-regulates CASP8 by cleavage.
  Evidence (PMID 11455969; Homo sapiens): This pathway can either be ampli?ed By caspase- 8-mediated cleavage of bid and by the downstream, caspase-6- mediated cleavage of caspase-8.

CASP6 up-regulates the activity of N (Nucleoprotein, Severe acute respiratory syndrome-related coronavirus) by cleavage at Asp400 (VTLLPAAdMDDFSRQ), Asp403 (LPAADMDdFSRQLQN).
  Evidence (PMID 18155731; Chlorocebus aethiops, Vero cell): Caspase-6 is activated through the intrinsic pathway and mediates C-terminal cleavage of SARS-CoV N at residues 400 and 403

FADD (FAS-associated death domain protein) up-regulates the activity of CASP8 by binding.
  Evidence (PMID 11717445; Homo sapiens): Fadd recruits caspase-8 through homotypic interactions of death-effector domains (deds), leading to caspase-8 activation and apoptosis. In turn, fadd recruits the zymogen form of the apoptosis-initiating protease caspase-8, through homophilic interaction of death effector domains.

BAD (Bcl2-associated agonist of cell death) up-regulates Apoptosis (phenotype) (indirect).
  Evidence (PMID 23725574; Homo sapiens, NCI-H292 cell, NCI-H1299 cell, A-549 cell, NCI-H460 cell, SK-MES-1 cell): Our data suggested that increased expression of BAD enhance apoptosis and has negative influence on cell proliferation and tumor growth in NSCLC. Bad is a new potential target for tumor interventions.

BAD down-regulates the activity of BCL2L1 by binding.
  Evidence (PMID 7834748): Bad binds more strongly to Bcl-x, than Bcl-2 in mammalian cells, and it reversed the death repressor activity of Bcl-x,, but not that of Bcl-2. When Bad dimerized with Bcl-x,, Bax was displaced and apoptosis was restored.
  Evidence (PMID 15694340; Homo sapiens, HEK-293 cell): Bad, however, bound tightly to bcl-2, bcl2l1, and bcl2l2

BAD down-regulates the activity of BCL2 by relocalization.
  Evidence (PMID 15694340; Homo sapiens, HEK-293 cell): Apoptosis is initiated when Bcl-2 and its prosurvival relatives are engaged by proapoptotic BH3-only proteins via interaction of its BH3 domain with a groove on the Bcl-2-like proteins. These interactions have been considered promiscuous, but our analysis of the affinity of eight BH3 peptides for five Bcl-2-like proteins has revealed that the interactions vary over 10,000-fold in affinity, and accordingly, only certain protein pairs associate inside cells. Bim and Puma potently engaged all the prosurvival proteins comparably. Bad, however, bound tightly to Bcl-2, Bcl-xL, and Bcl-w but only weakly to A1 and not to Mcl-1.

PARP1 (Poly [ADP-ribose] polymerase 1) down-regulates Apoptosis (phenotype) (indirect).
  Evidence (PMID 11907276; Mus musculus): Caspase-3 cleaves parp-1. During cd95-mediated apoptosis proteolytic inactivation of parp-1 by caspases prevents atp depletion and thereby ensures the execution of the apoptotic process

N (Nucleoprotein, Severe acute respiratory syndrome-related coronavirus) up-regulates Apoptosis (phenotype) (indirect).
  Evidence (PMID 15294014; Chlorocebus aethiops, COS-1 cell): In the present paper, we show that SARS-CoV N is capable of inducing apoptosis of COS-1 monkey kidney cells in the absence of growth factors by down-regulating ERK (extracellular-signal-regulated kinase), up-regulating JNK (c-Jun N-terminal kinase) and p38 MAPK (mitogen-activated protein kinase) pathways, and affecting their downstream effectors.
  Evidence (PMID 17453707; Chlorocebus aethiops, COS-1 cell): SARS-CoV Nucleocapsid Protein Induced Apoptosis of COS-1 Mediated by the Mitochondrial Pathway
  Evidence (PMID 16845612; Homo sapiens, lung fibroblast cell line): Co-transfection of M and N enhances the induction of apoptosis by M or N alone, which also suggests that the structural proteins of SARS-CoV may play an important role not only in the process of invasion but also in the pathogenetic process in cells.

N (Nucleoprotein, Severe acute respiratory syndrome-related coronavirus) up-regulates the activity of p38 (protein family) (indirect).
  Evidence (PMID 15294014; Chlorocebus aethiops, COS-7 cell): Furthermore, N expression up-regulated the activity of stress-activated protein kinases, namely the JNK and p38 MAPK pathways.

TRADD (Tumor necrosis factor receptor type 1-associated DEATH domain protein) up-regulates the activity of CASP8 by binding.
  Evidence (PMID 14585074; Homo sapiens): Tradd recruits caspase-8

TRADD up-regulates the activity of FADD by binding.
  Evidence (PMID 8565075; Homo sapiens, HEK-293 cell): The strong interaction between tradd and fadd occurs via their death domains.
  Evidence (PMID 18545270; Homo sapiens): Tradd recruits fadd

Genes: 3a, 3b, 6, 7a, 7b, 8a, AKT1, AKT2, AKT3, APAF1, BAD, BAX, BCL2, BCL2L1, BCL2L11, BID, CASP3, CASP6, CASP8, CASP9, CYCS, E, FADD, FAS, FASLG, M, MAPK11, MAPK12, MAPK13, MAPK14, MCL1, N, PARP1, S, TNF, TNFRSF1A, TRADD, rep

Pathway: SARS-COV APOPTOSIS
SIGNOR pathway: SIGNOR-SARS-COV-APOPTOSISView

Apoptosis is the programmed cell death process activated under cellular stress conditions and characterized by an extremely organised disassembly of cellular structures. Two are the main pathways activated during apoptosis: the intrinsic pathway that involves Bcl2 family proteins and the extrinsic pathway, involving the cascade of the death ligands (such as FasL and TNF-α). The extopic expression of several HCoVs, such as S, E, M, N, 3a, 3b, 6, 7a and 8a promotes apoptosis in infected cells. The molecular mechanisms are poorly characterized. In addition, in HCoV-infected cells, caspase-dependent apoptosis processes are induced and modulated by the activation of the mitogen-activated protein kinase (MAPK) pathway.